D-tagatose 6-phosphate degradation in Shigella boydii serotype 18 (strain CDC 3083-94 / BS512)

Class: Carbohydrate metabolism

Sub-pathway: D-glyceraldehyde 3-phosphate and glycerone phosphate from D-tagatose 6-phosphate
Step 2 of 2: D-tagatose-1,6-bisphosphate aldolase subunit GatY, gene gatY (SbBS512_E1142), UniProt B2TY92, EC 4.1.2.40
  D-tagatofuranose 1,6-bisphosphate = D-glyceraldehyde 3-phosphate + dihydroxyacetone phosphate [RHEA:22948]
  Cofactors: Zn(2+)
  Function: Catalytic subunit of the tagatose-1,6-bisphosphate aldolase GatYZ, which catalyzes the reversible aldol condensation of dihydroxyacetone phosphate (DHAP or glycerone-phosphate) with glyceraldehyde 3-phosphate (G3P) to produce tagatose 1,6-bisphosphate (TBP). Requires GatZ subunit for full activity and stability. Is involved in the catabolism of galactitol.
  Evidence for the pathway: by sequence model
Step 2 of 2: D-tagatose-1,6-bisphosphate aldolase subunit GatZ, gene gatZ (SbBS512_E1143), UniProt B2TY93
  Function: Component of the tagatose-1,6-bisphosphate aldolase GatYZ that is required for full activity and stability of the Y subunit. Could have a chaperone-like function for the proper and stable folding of GatY. When expressed alone, GatZ does not show any aldolase activity. Is involved in the catabolism of galactitol.
  Evidence for the pathway: by sequence model
